Plant Extracts (part 19 of 21)
Homo sapiens, Comparative Toxicogenomics Database, MeSH D010936

- [Plant Extracts co-treated with Resveratrol] results in decreased expression of WBP11P1 mRNA (PMID 23557933)
- [Plant Extracts co-treated with Resveratrol] results in increased expression of WBP11P1 mRNA (PMID 23557933)
- [Plant Extracts co-treated with Resveratrol] results in increased expression of WBP4 mRNA (PMID 23557933)
- [Plant Extracts co-treated with Resveratrol] results in increased expression of WDFY1 mRNA (PMID 23557933)
- [Plant Extracts co-treated with Resveratrol] results in increased expression of WDFY2 mRNA (PMID 23557933)
- [Plant Extracts co-treated with Resveratrol] results in increased expression of WDR11 mRNA (PMID 23557933)
- [Plant Extracts co-treated with Resveratrol] results in increased expression of WDR19 mRNA (PMID 23557933)
- [Plant Extracts co-treated with Resveratrol] results in increased expression of WDR3 mRNA (PMID 23557933)
- [Plant Extracts co-treated with Resveratrol] results in decreased expression of WDR31 mRNA (PMID 23557933)
- [Plant Extracts co-treated with Resveratrol] results in increased expression of WDR36 mRNA (PMID 23557933)
- [Plant Extracts co-treated with Resveratrol] results in increased expression of WDR37 mRNA (PMID 23557933)
- [Plant Extracts co-treated with Resveratrol] results in decreased expression of WDR38 mRNA (PMID 23557933)
- [Plant Extracts co-treated with Resveratrol] results in increased expression of WDR47 mRNA (PMID 23557933)
- [Plant Extracts co-treated with Resveratrol] results in increased expression of WDR48 mRNA (PMID 23557933)
- [Plant Extracts co-treated with Resveratrol] results in increased expression of WDR55 mRNA (PMID 23557933)
- [Plant Extracts co-treated with Resveratrol] results in increased expression of WDR59 mRNA (PMID 23557933)
- [Plant Extracts co-treated with Resveratrol] results in decreased expression of WDR62 mRNA (PMID 23557933)
- [Plant Extracts co-treated with Resveratrol] results in increased expression of WDR73 mRNA (PMID 23557933)
- [Plant Extracts co-treated with Resveratrol] results in increased expression of WDR75 mRNA (PMID 23557933)
- [Plant Extracts co-treated with Resveratrol] results in increased expression of WDR77 mRNA (PMID 23557933)
- [Plant Extracts co-treated with Resveratrol] results in increased expression of WDR82 mRNA (PMID 23557933)
- [Plant Extracts co-treated with Resveratrol] results in decreased expression of WDR86 mRNA (PMID 23557933)
- [Plant Extracts co-treated with Resveratrol] results in decreased expression of WDR87 mRNA (PMID 23557933)
- [Plant Extracts co-treated with Resveratrol] results in increased expression of WDR88 mRNA (PMID 23557933)
- [Plant Extracts co-treated with Resveratrol] results in decreased expression of WFDC12 mRNA (PMID 23557933)
- [Plant Extracts co-treated with Resveratrol] results in decreased expression of WFDC13 mRNA (PMID 23557933)
- [Plant Extracts co-treated with Resveratrol] results in increased expression of WHR1 mRNA (PMID 23557933)
- [Plant Extracts co-treated with Resveratrol] results in decreased expression of WHRN mRNA (PMID 23557933)
- [Plant Extracts co-treated with Resveratrol] results in decreased expression of WIPF3 mRNA (PMID 23557933)
- [Plant Extracts co-treated with Resveratrol] results in decreased expression of WIZ mRNA (PMID 23557933)
- [Plant Extracts co-treated with Resveratrol] results in decreased expression of WNK2 mRNA (PMID 23557933)
- [Plant Extracts co-treated with Resveratrol] results in decreased expression of WNT1 mRNA (PMID 23557933)
- [Plant Extracts co-treated with Resveratrol] results in decreased expression of WNT10A mRNA (PMID 23557933)
- [Plant Extracts co-treated with Resveratrol] results in decreased expression of WNT5A mRNA (PMID 23557933)
- [Plant Extracts co-treated with Resveratrol] results in decreased expression of WNT5B mRNA (PMID 23557933)
- [Plant Extracts co-treated with Resveratrol] results in decreased expression of WNT8B mRNA (PMID 23557933)
- [Plant Extracts co-treated with Resveratrol] results in decreased expression of WNT9B mRNA (PMID 23557933)
- [Plant Extracts co-treated with Resveratrol] results in increased expression of WRN mRNA (PMID 23557933)
- [Plant Extracts co-treated with Resveratrol] results in increased expression of WSB1 mRNA (PMID 23557933)
- [Plant Extracts co-treated with Resveratrol] results in decreased expression of WSCD1 mRNA (PMID 23557933)
- [Plant Extracts co-treated with Resveratrol] results in decreased expression of WT1 mRNA (PMID 23557933)
- [Plant Extracts co-treated with Resveratrol] results in increased expression of WWC2 mRNA (PMID 23557933)
- [Plant Extracts co-treated with Resveratrol] results in decreased expression of XAGE2 mRNA (PMID 23557933)
- [Plant Extracts co-treated with Resveratrol] results in increased expression of XIAP mRNA (PMID 23557933)
- [Plant Extracts co-treated with Resveratrol] results in decreased expression of XIRP1 mRNA (PMID 23557933)
- [Plant Extracts co-treated with Resveratrol] results in increased expression of XPA mRNA (PMID 23557933)
- [Plant Extracts co-treated with Resveratrol] results in increased expression of XPC mRNA (PMID 23557933)
- [Plant Extracts co-treated with Resveratrol] results in increased expression of XPNPEP3 mRNA (PMID 23557933)
- [Plant Extracts co-treated with Resveratrol] results in increased expression of XPO4 mRNA (PMID 23557933)
- [Plant Extracts co-treated with Resveratrol] results in decreased expression of XRCC3 mRNA (PMID 23557933)
- [Plant Extracts co-treated with Resveratrol] results in increased expression of XRCC5 mRNA (PMID 23557933)
- [Plant Extracts co-treated with Resveratrol] results in increased expression of XRCC6 mRNA (PMID 23557933)
- [Plant Extracts co-treated with Resveratrol] results in decreased expression of XYLT1 mRNA (PMID 23557933)
- [Plant Extracts co-treated with Resveratrol] results in increased expression of YAF2 mRNA (PMID 23557933)
- [Plant Extracts co-treated with Resveratrol] results in decreased expression of YIF1B mRNA (PMID 23557933)
- [Plant Extracts co-treated with Resveratrol] results in increased expression of YIPF4 mRNA (PMID 23557933)
- [Plant Extracts co-treated with Resveratrol] results in increased expression of YIPF5 mRNA (PMID 23557933)
- [Plant Extracts co-treated with Resveratrol] results in decreased expression of YJEFN3 mRNA (PMID 23557933)
- [Plant Extracts co-treated with Resveratrol] results in increased expression of YME1L1 mRNA (PMID 23557933)
- [Plant Extracts co-treated with Resveratrol] results in decreased expression of YPEL3 mRNA (PMID 23557933)
- [Plant Extracts co-treated with Resveratrol] results in increased expression of YTHDC2 mRNA (PMID 23557933)
- [Plant Extracts co-treated with Resveratrol] results in increased expression of YTHDF3 mRNA (PMID 23557933)
- [Plant Extracts co-treated with Resveratrol] results in decreased expression of ZAN mRNA (PMID 23557933)
- [Plant Extracts co-treated with Resveratrol] results in decreased expression of ZBTB12 mRNA (PMID 23557933)
- [Plant Extracts co-treated with Resveratrol] results in decreased expression of ZBTB22 mRNA (PMID 23557933)
- [Plant Extracts co-treated with Resveratrol] results in increased expression of ZBTB24 mRNA (PMID 23557933)
- [Plant Extracts co-treated with Resveratrol] results in increased expression of ZBTB25 mRNA (PMID 23557933)
- [Plant Extracts co-treated with Resveratrol] results in increased expression of ZBTB34 mRNA (PMID 23557933)
- [Plant Extracts co-treated with Resveratrol] results in increased expression of ZBTB37 mRNA (PMID 23557933)
- [Plant Extracts co-treated with Resveratrol] results in increased expression of ZBTB41 mRNA (PMID 23557933)
- [Plant Extracts co-treated with Resveratrol] results in increased expression of ZC3H13 mRNA (PMID 23557933)
- [Plant Extracts co-treated with Resveratrol] results in increased expression of ZC3H8 mRNA (PMID 23557933)
- Plant Extracts affects the reaction [Lipopolysaccharides affects the expression of ZC3HAV1 mRNA] (PMID 28070326)
- [Plant Extracts co-treated with Resveratrol] results in decreased expression of ZCCHC24 mRNA (PMID 23557933)
- [Plant Extracts co-treated with Resveratrol] results in increased expression of ZDHHC16 mRNA (PMID 23557933)
- [Plant Extracts co-treated with Resveratrol] results in increased expression of ZDHHC17 mRNA (PMID 23557933)
- [Plant Extracts co-treated with Resveratrol] results in decreased expression of ZDHHC18 mRNA (PMID 23557933)
- [Plant Extracts co-treated with Resveratrol] results in decreased expression of ZDHHC19 mRNA (PMID 23557933)
- [Plant Extracts co-treated with Resveratrol] results in increased expression of ZDHHC7 mRNA (PMID 23557933)
- [Plant Extracts co-treated with Resveratrol] results in decreased expression of ZDHHC8BP mRNA (PMID 23557933)
- [Plant Extracts co-treated with Resveratrol] results in increased expression of ZEB2 mRNA (PMID 23557933)
- [Plant Extracts co-treated with Resveratrol] results in increased expression of ZFAND6 mRNA (PMID 23557933)
- [Plant Extracts co-treated with Resveratrol] results in increased expression of ZFC3H1 mRNA (PMID 23557933)
- [Plant Extracts co-treated with Resveratrol] results in decreased expression of ZFHX2 mRNA (PMID 23557933)
- [Plant Extracts co-treated with Resveratrol] results in decreased expression of ZFHX3 mRNA (PMID 23557933)
- [Plant Extracts co-treated with Resveratrol] results in increased expression of ZFP106 mRNA (PMID 23557933)
- [Plant Extracts co-treated with Resveratrol] results in decreased expression of ZFP36 mRNA (PMID 23557933)
- [Plant Extracts co-treated with Resveratrol] results in increased expression of ZFP62 mRNA (PMID 23557933)
- [Plant Extracts co-treated with Resveratrol] results in increased expression of ZFP69 mRNA (PMID 23557933)
- [Plant Extracts co-treated with Resveratrol] results in increased expression of ZFP82 mRNA (PMID 23557933)
- [Plant Extracts co-treated with Resveratrol] results in increased expression of ZFP90 mRNA (PMID 23557933)
- [Plant Extracts co-treated with Resveratrol] results in decreased expression of ZFPL1 mRNA (PMID 23557933)
- [Plant Extracts co-treated with Resveratrol] results in decreased expression of ZFPM1 mRNA (PMID 23557933)
- [Plant Extracts co-treated with Resveratrol] results in increased expression of ZFTRAF1 mRNA (PMID 23557933)
- [Plant Extracts co-treated with Resveratrol] results in increased expression of ZFX mRNA (PMID 23557933)
- [Plant Extracts co-treated with Resveratrol] results in increased expression of ZFY mRNA (PMID 23557933)
- [Plant Extracts co-treated with Resveratrol] results in increased expression of ZFYVE1 mRNA (PMID 23557933)
- [Plant Extracts co-treated with Resveratrol] results in decreased expression of ZFYVE28 mRNA (PMID 23557933)
- [Plant Extracts co-treated with Resveratrol] results in decreased expression of ZG16 mRNA (PMID 23557933)
- [Plant Extracts co-treated with Resveratrol] results in increased expression of ZGRF1 mRNA (PMID 23557933)
- [Plant Extracts co-treated with Resveratrol] results in decreased expression of ZIC2 mRNA (PMID 23557933)
- [Plant Extracts co-treated with Resveratrol] results in decreased expression of ZIC3 mRNA (PMID 23557933)
- [Plant Extracts co-treated with Resveratrol] results in decreased expression of ZIC5 mRNA (PMID 23557933)
- [Plant Extracts co-treated with Resveratrol] results in increased expression of ZKSCAN1 mRNA (PMID 23557933)
- [Plant Extracts co-treated with Resveratrol] results in increased expression of ZKSCAN4 mRNA (PMID 23557933)
- [Plant Extracts co-treated with Resveratrol] results in increased expression of ZKSCAN8 mRNA (PMID 23557933)
- [Plant Extracts co-treated with Resveratrol] results in increased expression of ZMAT3 mRNA (PMID 23557933)
- [Plant Extracts co-treated with Resveratrol] results in increased expression of ZMAT5 mRNA (PMID 23557933)
- [Plant Extracts co-treated with Resveratrol] results in increased expression of ZNF121 mRNA (PMID 23557933)
- [Plant Extracts co-treated with Resveratrol] results in increased expression of ZNF124 mRNA (PMID 23557933)
- [Plant Extracts co-treated with Resveratrol] results in increased expression of ZNF131 mRNA (PMID 23557933)
- [Plant Extracts co-treated with Resveratrol] results in increased expression of ZNF137P mRNA (PMID 23557933)
- [Plant Extracts co-treated with Resveratrol] results in increased expression of ZNF14 mRNA (PMID 23557933)
- [Plant Extracts co-treated with Resveratrol] results in increased expression of ZNF143 mRNA (PMID 23557933)
- [Plant Extracts co-treated with Resveratrol] results in increased expression of ZNF181 mRNA (PMID 23557933)
- [Plant Extracts co-treated with Resveratrol] results in increased expression of ZNF182 mRNA (PMID 23557933)
- [Plant Extracts co-treated with Resveratrol] results in increased expression of ZNF204P mRNA (PMID 23557933)
- [Plant Extracts co-treated with Resveratrol] results in increased expression of ZNF212 mRNA (PMID 23557933)
- [Plant Extracts co-treated with Resveratrol] results in increased expression of ZNF22 mRNA (PMID 23557933)
- [Plant Extracts co-treated with Resveratrol] results in increased expression of ZNF223 mRNA (PMID 23557933)
- [Plant Extracts co-treated with Resveratrol] results in increased expression of ZNF224 mRNA (PMID 23557933)
- [Plant Extracts co-treated with Resveratrol] results in increased expression of ZNF225 mRNA (PMID 23557933)
- [Plant Extracts co-treated with Resveratrol] results in increased expression of ZNF235 mRNA (PMID 23557933)
- [Plant Extracts co-treated with Resveratrol] results in increased expression of ZNF25 mRNA (PMID 23557933)
- [Plant Extracts co-treated with Resveratrol] results in increased expression of ZNF250 mRNA (PMID 23557933)
- [Plant Extracts co-treated with Resveratrol] results in increased expression of ZNF252P mRNA (PMID 23557933)
- [Plant Extracts co-treated with Resveratrol] results in increased expression of ZNF26 mRNA (PMID 23557933)
- [Plant Extracts co-treated with Resveratrol] results in increased expression of ZNF263 mRNA (PMID 23557933)
- [Plant Extracts co-treated with Resveratrol] results in increased expression of ZNF264 mRNA (PMID 23557933)
- [Plant Extracts co-treated with Resveratrol] results in increased expression of ZNF277 mRNA (PMID 23557933)
- [Plant Extracts co-treated with Resveratrol] results in increased expression of ZNF286A mRNA (PMID 23557933)
- [Plant Extracts co-treated with Resveratrol] results in increased expression of ZNF287 mRNA (PMID 23557933)
- [Plant Extracts co-treated with Resveratrol] results in decreased expression of ZNF296 mRNA (PMID 23557933)
- [Plant Extracts co-treated with Resveratrol] results in increased expression of ZNF304 mRNA (PMID 23557933)
- [Plant Extracts co-treated with Resveratrol] results in increased expression of ZNF32 mRNA (PMID 23557933)
- [Plant Extracts co-treated with Resveratrol] results in increased expression of ZNF320 mRNA (PMID 23557933)
- [Plant Extracts co-treated with Resveratrol] results in increased expression of ZNF322 mRNA (PMID 23557933)
- [Plant Extracts co-treated with Resveratrol] results in increased expression of ZNF326 mRNA (PMID 23557933)
- [Plant Extracts co-treated with Resveratrol] results in increased expression of ZNF33B mRNA (PMID 23557933)
- [Plant Extracts co-treated with Resveratrol] results in increased expression of ZNF347 mRNA (PMID 23557933)
- [Plant Extracts co-treated with Resveratrol] results in decreased expression of ZNF362 mRNA (PMID 23557933)
- [Plant Extracts co-treated with Resveratrol] results in increased expression of ZNF37A mRNA (PMID 23557933)
- [Plant Extracts co-treated with Resveratrol] results in decreased expression of ZNF385B mRNA (PMID 23557933)
- [Plant Extracts co-treated with Resveratrol] results in increased expression of ZNF394 mRNA (PMID 23557933)
- [Plant Extracts co-treated with Resveratrol] results in decreased expression of ZNF395 mRNA (PMID 23557933)
- [Plant Extracts co-treated with Resveratrol] results in increased expression of ZNF397 mRNA (PMID 23557933)
- [Plant Extracts co-treated with Resveratrol] results in increased expression of ZNF41 mRNA (PMID 23557933)
- [Plant Extracts co-treated with Resveratrol] results in increased expression of ZNF410 mRNA (PMID 23557933)
- [Plant Extracts co-treated with Resveratrol] results in increased expression of ZNF419 mRNA (PMID 23557933)
- [Plant Extracts co-treated with Resveratrol] results in increased expression of ZNF420 mRNA (PMID 23557933)
- [Plant Extracts co-treated with Resveratrol] results in increased expression of ZNF426 mRNA (PMID 23557933)
- [Plant Extracts co-treated with Resveratrol] results in increased expression of ZNF431 mRNA (PMID 23557933)
- [Plant Extracts co-treated with Resveratrol] results in increased expression of ZNF432 mRNA (PMID 23557933)
- [Plant Extracts co-treated with Resveratrol] results in decreased expression of ZNF436-AS1 mRNA (PMID 23557933)
- [Plant Extracts co-treated with Resveratrol] results in increased expression of ZNF439 mRNA (PMID 23557933)
- [Plant Extracts co-treated with Resveratrol] results in increased expression of ZNF44 mRNA (PMID 23557933)
- [Plant Extracts co-treated with Resveratrol] results in increased expression of ZNF440 mRNA (PMID 23557933)
- [Plant Extracts co-treated with Resveratrol] results in increased expression of ZNF442 mRNA (PMID 23557933)
- [Plant Extracts co-treated with Resveratrol] results in decreased expression of ZNF444 mRNA (PMID 23557933)
- [Plant Extracts co-treated with Resveratrol] results in increased expression of ZNF445 mRNA (PMID 23557933)
- [Plant Extracts co-treated with Resveratrol] results in decreased expression of ZNF446 mRNA (PMID 23557933)
- [Plant Extracts co-treated with Resveratrol] results in increased expression of ZNF45 mRNA (PMID 23557933)
- [Plant Extracts co-treated with Resveratrol] results in increased expression of ZNF451 mRNA (PMID 23557933)
- [Plant Extracts co-treated with Resveratrol] results in decreased expression of ZNF454 mRNA (PMID 23557933)
- [Plant Extracts co-treated with Resveratrol] results in increased expression of ZNF461 mRNA (PMID 23557933)
- [Plant Extracts co-treated with Resveratrol] results in decreased expression of ZNF469 mRNA (PMID 23557933)
- [Plant Extracts co-treated with Resveratrol] results in decreased expression of ZNF479 mRNA (PMID 23557933)
- [Plant Extracts co-treated with Resveratrol] results in increased expression of ZNF479 mRNA (PMID 23557933)
- [Plant Extracts co-treated with Resveratrol] results in increased expression of ZNF484 mRNA (PMID 23557933)
- [Plant Extracts co-treated with Resveratrol] results in decreased expression of ZNF488 mRNA (PMID 23557933)
- [Plant Extracts co-treated with Resveratrol] results in decreased expression of ZNF497 mRNA (PMID 23557933)
- [Plant Extracts co-treated with Resveratrol] results in increased expression of ZNF511 mRNA (PMID 23557933)
- [Plant Extracts co-treated with Resveratrol] results in decreased expression of ZNF524 mRNA (PMID 23557933)
- [Plant Extracts co-treated with Resveratrol] results in decreased expression of ZNF541 mRNA (PMID 23557933)
- [Plant Extracts co-treated with Resveratrol] results in increased expression of ZNF543 mRNA (PMID 23557933)
- [Plant Extracts co-treated with Resveratrol] results in increased expression of ZNF549 mRNA (PMID 23557933)
- [Plant Extracts co-treated with Resveratrol] results in increased expression of ZNF550 mRNA (PMID 23557933)
- [Plant Extracts co-treated with Resveratrol] results in increased expression of ZNF552 mRNA (PMID 23557933)
- [Plant Extracts co-treated with Resveratrol] results in increased expression of ZNF557 mRNA (PMID 23557933)
- [Plant Extracts co-treated with Resveratrol] results in increased expression of ZNF558 mRNA (PMID 23557933)
- [Plant Extracts co-treated with Resveratrol] results in increased expression of ZNF562 mRNA (PMID 23557933)
- [Plant Extracts co-treated with Resveratrol] results in decreased expression of ZNF574 mRNA (PMID 23557933)
- [Plant Extracts co-treated with Resveratrol] results in decreased expression of ZNF575 mRNA (PMID 23557933)
- [Plant Extracts co-treated with Resveratrol] results in decreased expression of ZNF576 mRNA (PMID 23557933)
- [Plant Extracts co-treated with Resveratrol] results in increased expression of ZNF577 mRNA (PMID 23557933)
- [Plant Extracts co-treated with Resveratrol] results in decreased expression of ZNF579 mRNA (PMID 23557933)
- [Plant Extracts co-treated with Resveratrol] results in decreased expression of ZNF580 mRNA (PMID 23557933)
- [Plant Extracts co-treated with Resveratrol] results in increased expression of ZNF585B mRNA (PMID 23557933)
- [Plant Extracts co-treated with Resveratrol] results in increased expression of ZNF587 mRNA (PMID 23557933)
- [Plant Extracts co-treated with Resveratrol] results in decreased expression of ZNF608 mRNA (PMID 23557933)
- [Plant Extracts co-treated with Resveratrol] results in increased expression of ZNF611 mRNA (PMID 23557933)
- [Plant Extracts co-treated with Resveratrol] results in increased expression of ZNF615 mRNA (PMID 23557933)
- [Plant Extracts co-treated with Resveratrol] results in increased expression of ZNF616 mRNA (PMID 23557933)
- [Plant Extracts co-treated with Resveratrol] results in increased expression of ZNF622 mRNA (PMID 23557933)
- [Plant Extracts co-treated with Resveratrol] results in increased expression of ZNF623 mRNA (PMID 23557933)
- [Plant Extracts co-treated with Resveratrol] results in increased expression of ZNF626 mRNA (PMID 23557933)
- [Plant Extracts co-treated with Resveratrol] results in decreased expression of ZNF628 mRNA (PMID 23557933)
- [Plant Extracts co-treated with Resveratrol] results in increased expression of ZNF638 mRNA (PMID 23557933)
- [Plant Extracts co-treated with Resveratrol] results in increased expression of ZNF649 mRNA (PMID 23557933)
- [Plant Extracts co-treated with Resveratrol] results in increased expression of ZNF655 mRNA (PMID 23557933)
- [Plant Extracts co-treated with Resveratrol] results in increased expression of ZNF658 mRNA (PMID 23557933)
- [Plant Extracts co-treated with Resveratrol] results in increased expression of ZNF66 mRNA (PMID 23557933)
- [Plant Extracts co-treated with Resveratrol] results in increased expression of ZNF670 mRNA (PMID 23557933)
- [Plant Extracts co-treated with Resveratrol] results in increased expression of ZNF671 mRNA (PMID 23557933)
- [Plant Extracts co-treated with Resveratrol] results in increased expression of ZNF678 mRNA (PMID 23557933)
- [Plant Extracts co-treated with Resveratrol] results in increased expression of ZNF684 mRNA (PMID 23557933)
- [Plant Extracts co-treated with Resveratrol] results in decreased expression of ZNF697 mRNA (PMID 23557933)
- [Plant Extracts co-treated with Resveratrol] results in increased expression of ZNF699 mRNA (PMID 23557933)
- [Plant Extracts co-treated with Resveratrol] results in increased expression of ZNF7 mRNA (PMID 23557933)
- [Plant Extracts co-treated with Resveratrol] results in decreased expression of ZNF704 mRNA (PMID 23557933)
- [Plant Extracts co-treated with Resveratrol] results in increased expression of ZNF706 mRNA (PMID 23557933)
- [Plant Extracts co-treated with Resveratrol] results in increased expression of ZNF740 mRNA (PMID 23557933)
- [Plant Extracts co-treated with Resveratrol] results in decreased expression of ZNF747 mRNA (PMID 23557933)
- [Plant Extracts co-treated with Resveratrol] results in increased expression of ZNF75D mRNA (PMID 23557933)
- [Plant Extracts co-treated with Resveratrol] results in increased expression of ZNF761 mRNA (PMID 23557933)
- [Plant Extracts co-treated with Resveratrol] results in increased expression of ZNF763 mRNA (PMID 23557933)
- [Plant Extracts co-treated with Resveratrol] results in decreased expression of ZNF770 mRNA (PMID 23557933)
- [Plant Extracts co-treated with Resveratrol] results in increased expression of ZNF770 mRNA (PMID 23557933)
- [Plant Extracts co-treated with Resveratrol] results in decreased expression of ZNF771 mRNA (PMID 23557933)
- [Plant Extracts co-treated with Resveratrol] results in decreased expression of ZNF775 mRNA (PMID 23557933)
- [Plant Extracts co-treated with Resveratrol] results in increased expression of ZNF776 mRNA (PMID 23557933)
- [Plant Extracts co-treated with Resveratrol] results in increased expression of ZNF780A mRNA (PMID 23557933)
- [Plant Extracts co-treated with Resveratrol] results in increased expression of ZNF780B mRNA (PMID 23557933)
- [Plant Extracts co-treated with Resveratrol] results in increased expression of ZNF79 mRNA (PMID 23557933)
- [Plant Extracts co-treated with Resveratrol] results in increased expression of ZNF791 mRNA (PMID 23557933)
- [Plant Extracts co-treated with Resveratrol] results in increased expression of ZNF81 mRNA (PMID 23557933)
- [Plant Extracts co-treated with Resveratrol] results in increased expression of ZNF813 mRNA (PMID 23557933)
- [Plant Extracts co-treated with Resveratrol] results in increased expression of ZNF816 mRNA (PMID 23557933)
- [Plant Extracts co-treated with Resveratrol] results in increased expression of ZNF83 mRNA (PMID 23557933)
- [Plant Extracts co-treated with Resveratrol] results in decreased expression of ZNF835 mRNA (PMID 23557933)
- [Plant Extracts co-treated with Resveratrol] results in increased expression of ZNF841 mRNA (PMID 23557933)
- [Plant Extracts co-treated with Resveratrol] results in decreased expression of ZNF843 mRNA (PMID 23557933)
- [Plant Extracts co-treated with Resveratrol] results in increased expression of ZNF846 mRNA (PMID 23557933)
- [Plant Extracts co-treated with Resveratrol] results in increased expression of ZNF85 mRNA (PMID 23557933)
- [Plant Extracts co-treated with Resveratrol] results in increased expression of ZNF93 mRNA (PMID 23557933)
- [Plant Extracts co-treated with Resveratrol] results in increased expression of ZNG1A mRNA (PMID 23557933)
- [Plant Extracts co-treated with Resveratrol] results in increased expression of ZNG1C mRNA (PMID 23557933)
- [Plant Extracts co-treated with Resveratrol] results in increased expression of ZNG1E mRNA (PMID 23557933)
- [Plant Extracts co-treated with Resveratrol] results in decreased expression of ZNRF4 mRNA (PMID 23557933)
- [Plant Extracts co-treated with Resveratrol] results in decreased expression of ZP4 mRNA (PMID 23557933)
- [Plant Extracts co-treated with Resveratrol] results in decreased expression of ZPBP2 mRNA (PMID 23557933)
- [Plant Extracts co-treated with Resveratrol] results in decreased expression of ZPLD1 mRNA (PMID 23557933)
- [Plant Extracts co-treated with Resveratrol] results in increased expression of ZPR1 mRNA (PMID 23557933)
- [Plant Extracts co-treated with Resveratrol] results in increased expression of ZRANB3 mRNA (PMID 23557933)
- [Plant Extracts co-treated with Resveratrol] results in decreased expression of ZSCAN10 mRNA (PMID 23557933)
- [Plant Extracts co-treated with Resveratrol] results in increased expression of ZSCAN12 mRNA (PMID 23557933)
- [Plant Extracts co-treated with Resveratrol] results in decreased expression of ZSWIM8 mRNA (PMID 23557933)
- [Plant Extracts co-treated with Resveratrol] results in increased expression of ZUP1 mRNA (PMID 23557933)
- [Plant Extracts co-treated with Resveratrol] results in increased expression of ZYG11B mRNA (PMID 23557933)
- [Plant Extracts co-treated with Resveratrol] results in decreased expression of ZYX mRNA (PMID 23557933)

Effects on cell and tissue processes:
- Plant Extracts inhibits the reaction [TGFB1 protein affects actin cytoskeleton organization], in Bone and Bones, Cell Line, Tumor (PMID 35146896)
- [Plant Extracts results in increased negative regulation of oxidoreductase activity] which results in decreased aldehyde dehydrogenase [NAD(P)+] activity, in Bone and Bones, Cell Line, Tumor (PMID 35146896)
- Acetylcysteine inhibits the reaction [Plant Extracts results in increased apoptotic DNA fragmentation], in Stomach, Cell Line, Tumor (PMID 15527074)
- Plant Extracts results in increased apoptotic DNA fragmentation, in Stomach, Cell Line, Tumor (PMID 15527074)
- Plant Extracts results in increased apoptotic DNA fragmentation, in Prostate, Cell Line, Tumor (PMID 26122529)
- Plant Extracts inhibits the reaction [[Paraquat co-treated with Maneb] results in increased apoptotic nuclear changes], in Mesenchymal Stem Cells, Neurons (PMID 34897981)
- Acetylcysteine inhibits the reaction [Plant Extracts results in increased apoptotic process], in Intestines, Epithelial Cells, Cell Line (PMID 19735176)
- Acetylcysteine inhibits the reaction [Plant Extracts results in increased apoptotic process], in Tongue, Cell Line, Tumor (PMID 31157515)
- Acetylcysteine inhibits the reaction [Plant Extracts results in increased apoptotic process], in Gingiva, Cell Line, Tumor (PMID 31157515)
- benzyloxycarbonyl-valyl-alanyl-aspartic acid analog inhibits the reaction [Plant Extracts results in increased apoptotic process], in HT29 Cells (PMID 25449198)
- benzyloxycarbonyl-valyl-alanyl-aspartic acid analog inhibits the reaction [Plant Extracts results in increased apoptotic process], in HCT116 Cells (PMID 25449198)
- CASP3 protein affects the reaction [Plant Extracts results in increased apoptotic process], in U937 Cells (PMID 24021570)
- CASP8 protein affects the reaction [Plant Extracts results in increased apoptotic process], in U937 Cells (PMID 24021570)
- CASP9 protein affects the reaction [Plant Extracts results in increased apoptotic process], in U937 Cells (PMID 24021570)
- Plant Extracts inhibits the reaction [[Arachidonic Acid co-treated with Iron] results in increased apoptotic process], in Hep G2 Cells (PMID 27916511)
- [Plant Extracts results in decreased expression of BIRC2 protein] which results in increased apoptotic process, in Cell Line, Tumor (PMID 24021570)
